MRPL28 (SGD:S000002870)
Organism: Saccharomyces cerevisiae S288C
Type: Gene Ontology causal activity model

Annotated activities:
- MRPL28 acts in mitochondrial translation [curator inference: PMID 9151978]
- MRPL28 has structural constituent of ribosome [direct assay: PMID 9151978]
Other statements:
- MRPL28 (located in mitochondrion) [high throughput direct assay: PMID 24769239]
- MRPL28 (part of mitochondrial large ribosomal subunit) [direct assay: PMID 9151978]